spexin
KEGG ortholog K25694
Symbol: SPX

## Pathways
- Neuroactive ligand-receptor interaction (map04080)

## Functional classification
- KEGG Orthology (KO) > Brite Hierarchies > Protein families: signaling and cellular processes > Cytokines and neuropeptides
- Cytokines and neuropeptides > Neuropeptides > GPCR binding

## Genes in model organisms
- Homo sapiens (human): SPX
- Mus musculus (house mouse): Spx
- Rattus norvegicus (rat): Spx
- Danio rerio (zebrafish): spx

## References
- Porzionato A et al. Spexin expression in normal rat tissues. J Histochem Cytochem 58:825-37 (2010) PMID:20530460
